Complex: E2F-p107 complex (S-phase-specific)
Organism: Mus musculus
Source: CORUM 5.0

Subunits:
- Ccna2
- Cdk2
- E2f1
- Rbl1
- Tfdp1